Candidate Homo sapiens genes, from OCR of the figure and alias matching: PRKD3, PRKCZ, PRKCB, PRKCA, PRKCD, PRKCH, VDR, PRKCQ, PRKCG, PRKCE, PRKCI

Caption: Genomic and non-genomic responses of vitamin D receptor binding to 1,25(OH)2D.In the genomic response, 1,25(OH)2D binds to the nuclear vitamin D receptor (VDR). Heterodimerization of the VDR with the retinoid X receptor (RXR) and binding to vitamin D response elements (VDREs) in the promoters of target genes affects transcription, usually by increasing transcription, and generating downstream biological responses. In the non-genomic response pathway, binding of 1,25(OH)2D to VDR associated with caveolae of the plasma membrane activates one or more second messenger systems to elicit rapid responses. PI3K, phosphatidylinositol-3-kinase; PKC, protein kinase C
Paper: Vitamin D Effects on Pregnancy and the Placenta. Joong Sik Shin, et al. Placenta. ;31(12):1027-1034. PMC2993775, Figure 3
Pathway figure: Genomic and non-genomic responses of vitamin D receptor binding to 1,25(OH)2D.In the genomic response, 1,25(OH)2D binds to the nuclear vitamin D receptor (VDR)
